# Signal transduction histidine-protein kinase BarA (barA, b2786, UniProt P0AEC5)

Organism: Escherichia coli K-12 MG1655
EC: 2.7.13.3
Location: Cell inner membrane; Multi-pass membrane protein
General function: Signal transduction mechanisms
Specific function: Member of the two-component regulatory system UvrY/BarA involved in the regulation of carbon metabolism via the CsrA/CsrB regulatory system. Phosphorylates UvrY, probably via a four-step phosphorelay